ycnC to ycnB operon
Bacillus subtilis 168, SubtiWiki

Genes in order:
1. ycnC (BSU_03850): unknown
2. ycnB (BSU_03840): c-di-AMP exporter
